asenapine
Homo sapiens, Comparative Toxicogenomics Database, MeSH C522667

Asenapine results in decreased activity of protein:
- CYP1A2 (PMID 32941854)

Asenapine results in decreased expression of mRNA:
- CYP1A2 (PMID 32941854)
